MNXR204603: reaction in the MetaNetX namespace

Reaction: PMF (MNXM01) [side 1] + 20,22-Dihydrodigitoxin (MNXM1560591) [side 1] = PMF (MNXM01) [side 2] + 20,22-Dihydrodigitoxin (MNXM1560591) [side 2]
Mass and charge balanced. Transport between compartments.

The same reaction in each source database:
- VMH DIHYDRO_DIGITOXINt2r: h [extracellular] + 20,22-Dihydrodigitoxin [extracellular] => h [cytosol] + 20,22-Dihydrodigitoxin [cytosol]
